Caption: Main signaling cascades of the IGF-1R. Binding of IGF-I or IGF-II to IGF-1R causes autocatalytic phosphorylation of the IGF-1R tyrosine kinase domain, which also phosphorylates additional IGF-1R tyrosine residues important for the recruitment of adapter molecules like Shc and IRS. These in turn activate kinase cascades, primarily the MAP kinase pathway and the PI3 kinase/Akt pathway, that ultimately lead to signal transduction to the nucleus and mitochondrion.
Paper: Mechanisms by which IGF-I May Promote Cancer. Adda Grimberg. Cancer Biol Ther. ;2(6):630-635. PMC4164051, F1
Pathway figure: Main signaling cascades of the IGF-1R
